a 3',5'-dihydroxyflavanone (cpd39888) in ModelSEED biochemistry

formula C15H2O4R10, charge 0; SMILES *c1c(*)c(*)c2c(c1*)OC(*)(c1c(*)c(O)c(*)c(O)c1*)C(*)(*)C2=O

Synonyms: 3',5'-dihydroxyflavanones

ChEBI 48025

Formed in:
- O2 + a 3'-hydroxy,5'-unsubstituted flavanone + reduced [NADPH--hemoprotein reductase] <=> H2O + H+ + a 3',5'-dihydroxyflavanone + oxidized [NADPH--hemoprotein reductase] (rxn49226)
- 2 O2 + a 3',5'-unsubstituted flavanone + 2 reduced [NADPH--hemoprotein reductase] <=> 2 H2O + 2 H+ + a 3',5'-dihydroxyflavanone + 2 oxidized [NADPH--hemoprotein reductase] (rxn53897)